Possible Homo sapiens genes, matched automatically to the figure's text: PPP3CB, PPP3CA, PPP3CC, NFATC1, TRIM63, FOXO3, SRF, PPP3R1, PPP3R2

Caption: The role of miR-132, -212 and -23a in molecular pathways of cardiac hypertrophy. Activation of calcineurin/NFAT pro-hypertrophic pathway leads to increased expression of miR-23a. MiR-23a targets the negative regulator of hypertrophy muscle ring finger1 (MuRF1), thereby triggering hypertrophic response via the transcriptional activity of serum response factor (SRF). Overexpression of miR-132 and-212 also promotes hypertrophy via over-activating the calcineurin/NFAT pro-hypertrophic pathway. In addition, miR-132, -212 and - may also trigger cardiac hypertrophy via targeting the anti-hypertrophic transcription factor Foxo3a.
Paper: MicroRNAs in heart failure: Small molecules with major impact. Georgia Kalozoumi, et al. Glob Cardiol Sci Pract. 2014;2014(2):79-102. PMC4220439, F2
Pathway figure: The role of miR-132, -212 and -23a in molecular pathways of cardiac hypertrophy
